BirA regulon
Streptococcus thermophilus CNRZ1066, RegPrecise 3

Biological process: Biotin biosynthesis
Effector: Biotin
Regulator family: BirA
Regulator locus tag: str1173
Regulog: BirA - Streptococcaceae
Regulator type: Transcription factor
Regulation mode: repressor
Size: 2 genes in 2 operons
Method: comparative genomics reconstruction; positions are relative to the first gene's start codon

Regulated operons:
- bioY. Sites: TTAGTTAAC-(16)-GTTGACTAA at -89 (score 8.7); TAAGTTAAC-(16)-GTTAACTCA at -35 (score 7.8). Genes: bioY (str0674): Substrate-specific component BioY of biotin ECF transporter.
- bioY. Site: AAAGTTAAC-(16)-GTTAACATA at -171 (score 7.9). Genes: bioY (str1308): Substrate-specific component BioY of biotin ECF transporter.
